A KEGG ortholog group

[Reactions catalysed]
  Undecaprenyl-diphospho-N-acetylmuramoyl-L-alanyl-D-glutamyl-meso-2,6-diaminopimeloyl-D-alanyl-D-alanine + UDP-N-acetyl-alpha-D-glucosamine <=> Undecaprenyl-diphospho-N-acetylmuramoyl-(N-acetylglucosamine)-L-alanyl-D-glutamyl-meso-2,6-diaminopimeloyl-D-alanyl-D-alanine + UDP (R05032)
  MurAc(oyl-L-Ala-D-gamma-Glu-L-Lys-D-Ala-D-Ala)-diphospho-undecaprenol + UDP-N-acetyl-alpha-D-glucosamine <=> Undecaprenyl-diphospho-N-acetylmuramoyl-(N-acetylglucosamine)-L-alanyl-gamma-D-glutamyl-L-lysyl-D-alanyl-D-alanine + UDP (R05662)
  G10552 + UDP-N-acetyl-D-glucosamine <=> G10553 + UDP (R06173)
  G10556 + UDP-N-acetyl-D-glucosamine <=> G10555 + UDP (R06174)

[Pathways]
  Peptidoglycan biosynthesis (map00550)
  Metabolic pathways (map01100)
  Vancomycin resistance (map01502)
  Cell cycle - Caulobacter (map04112)

[Functional classification]
  KEGG Orthology (KO) > Brite Hierarchies > Protein families: metabolism > Peptidoglycan biosynthesis and degradation proteins
  Enzymes > 2. Transferases > 2.4  Glycosyltransferases > 2.4.1  Hexosyltransferases > 2.4.1.227  undecaprenyldiphospho-muramoylpentapeptide beta-N-acetylglucosaminyltransferase
  Peptidoglycan biosynthesis and degradation proteins > Precursor biosynthesis > Glycosyltransferase
  Glycosyltransferase reactions [br08203.html] > N-Acetylglucosaminyltransferase reactions

This ortholog is UDP-N-acetylglucosamine--N-acetylmuramyl-(pentapeptide) pyrophosphoryl-undecaprenol N-acetylglucosamine transferase.
KEGG ortholog K02563
Symbol: murG
EC: 2.4.1.227

[Genes in model organisms]
  Arabidopsis thaliana (thale cress): AT1G73740
  Escherichia coli K-12 MG1655: murG
  Bacillus subtilis subsp. subtilis 168: murG
  Oryza sativa japonica (Japanese rice): 4323966
  Mycobacterium tuberculosis H37Rv: murG
  Pseudomonas aeruginosa PAO1: murG
  Synechocystis sp. PCC 6803: murG

[Cross-references]
  COG: COG0707
  GO: 0050511
  CAZy: GT28

[References]
  Mengin-Lecreulx D et al. The murG gene of Escherichia coli codes for the UDP-N-acetylglucosamine: N-acetylmuramyl-(pentapeptide) pyrophosphoryl-undecaprenol N-acetylglucosamine transferase involved in the membrane steps of peptidoglycan synthesis. J Bacteriol 173:4625-36 (1991) PMID:1649817
  Skerker JM and Laub MT. Cell-cycle progression and the generation of asymmetry in Caulobacter crescentus. Nat Rev Microbiol 2:325-37 (2004) PMID:15031731 [Caulobacter]
